Regulation of actin cytoskeleton - Homo sapiens (human)
KEGG pathway hsa04810
Organism: Homo sapiens (human) (Eukaryotes > Animals > Mammals > Primates)
Class: Cellular Processes > Cell motility

## Interactions and regulation
  1-Acyl-sn-glycerol 3-phosphate activates LPAR1 group (LPAR1, LPAR4, LPAR5, LPAR2).
  LPAR1 group activates GNA13/GNA12.
  GNA13/GNA12 activates ARHGEF12/ARHGEF1.
  ARHGEF12/ARHGEF1 activates RHOA.
  RHOA activates ROCK1/ROCK2 and DIAPH1/DIAPH2.
  RHOA inhibits RAC1/RAC2/RAC3.
  RAC1/RAC2/RAC3 activates IQGAP2/IQGAP3/IQGAP1, BAIAP2 and PAK4 group (PAK4, PAK1, PAK2, PAK3, PAK6, PAK5, BUB1B-PAK6).
  RAC1/RAC2/RAC3 inhibits the complex of ABI2 + NCKAP1/NCKAP1L + CYFIP1/CYFIP2.
  PAK4 group phosphorylates ARHGEF7/ARHGEF6 and LIMK1/LIMK2.
  PAK4 group inhibits MYLK4 group (MYLK4, MYLK, MYLK2, MYLK3) by phosphorylation.
  ARHGEF7/ARHGEF6 activates GIT1 and RAC1/RAC2/RAC3.
  ARHGEF7/ARHGEF6 inhibits ARHGEF12/ARHGEF1.
  GIT1 inhibits PXN.
  MYLK4 group phosphorylates MYL12B group (MYL12B, MYL9, MYL12A, MYL11, MYL2, MYL5, MYL7, MYL10).
  LIMK1/LIMK2 inhibits CFL1/CFL2 by phosphorylation.
  The complex of ABI2 + NCKAP1/NCKAP1L + CYFIP1/CYFIP2 inhibits the complex of WASF1 + BRK1.
  The complex of WASF1 + BRK1 activates ARPC5 group (ARPC5, ARPC4, ARPC3, ARPC1B, ACTR3, ACTR2, ARPC2, ARPC1A, ACTR3B, ACTR3C, ARPC5L).
  BAIAP2 activates WASF2.
  WASF2 activates ARPC5 group.
  ROCK1/ROCK2 activates MYL12B group.
  ROCK1/ROCK2 phosphorylates SLC9A1, PIKFYVE group (PIKFYVE, PIP5K1C, PIP4K2A, PIP4K2C, PIP5K1A, PIP5K1B, PIP4K2B) and LIMK1/LIMK2.
  ROCK1/ROCK2 inhibits PPP1R12A group (PPP1R12A, PPP1R12B, PPP1R12C, PPP1CA, PPP1CB, PPP1CC) by phosphorylation.
  PIKFYVE group is linked to VCL and ACTN4/ACTN1 via 1-Phosphatidyl-D-myo-inositol 4,5-bisphosphate/1-Phosphatidyl-1D-myo-inositol 3,4-bisphosphate.
  SLC9A1 activates MSN/RDX/EZR.
  PPP1R12A group inhibits MYL12B group by dephosphorylation.
  DIAPH1/DIAPH2 activates PFN3 group (PFN3, PFN4, PFN1, PFN2).
  CXCL12 activates CXCR4.
  CXCR4 activates GNA13/GNA12.
  F2 activates F2R.
  F2R activates GNA13/GNA12.
  INS activates EGFR group (EGFR, FGFR1, FGFR3, FGFR2, FGFR4, INSRR, PDGFRA, PDGFRB).
  EGFR group activates SOS1/SOS2.
  SOS1/SOS2 activates RRAS2 group (RRAS2, MRAS, HRAS, KRAS, NRAS, RRAS).
  RRAS2 group activates ARAF group (ARAF, MOS, RAF1, BRAF), PIK3CA group (PIK3CA, PIK3CB, PIK3CD, PIK3R1, PIK3R2, PIK3R3, P3R3URF-PIK3R3) and ARHGEF6.
  ARAF group phosphorylates MAP2K1/MAP2K2.
  MAP2K1/MAP2K2 phosphorylates MAPK1/MAPK3.
  MAPK1/MAPK3 inhibits ROCK1/ROCK2 by phosphorylation.
  ARHGEF6 activates RAC1/RAC2/RAC3.
  EGF group (EGF, FGF1, FGF2, FGF3, FGF4, FGF5, FGF6, FGF7, FGF8, FGF9, FGF10, FGF20, FGF21, FGF22, PDGFA, PDGFB, PDGFC, PDGFD, FGF23, FGF18, FGF17, FGF16, FGF19) activates EGFR group.
  FN1 activates ITGA11 group (ITGA11, ITGA6, ITGA1, ITGA2, ITGA2B, ITGA3, ITGA4, ITGA5, ITGA7, ITGA9, ITGAD, ITGAE, ITGAL, ITGAM, ITGAV, ITGAX, ITGB1, ITGB2, ITGB3, ITGB4, ITGB5, ITGB6, ITGB7, ITGB8, ITGA10, ITGA8).
  ITGA11 group activates SRC and the complex of CRK/CRKL + BCAR1 + PTK2.
  SRC phosphorylates ARHGAP35.
  ARHGAP35 inhibits RHOA.
  The complex of CRK/CRKL + BCAR1 + PTK2 activates DOCK1.
  DOCK1 activates RAC1/RAC2/RAC3.
  Acetylcholine activates CHRM1 group (CHRM1, CHRM2, CHRM3, CHRM4, CHRM5, BDKRB1, BDKRB2).
  CHRM1 group activates GNG12.
  GNG12 activates FGD1/FGD3 and PAK4 group.
  FGD1/FGD3 activates CDC42.
  CDC42 activates PAK4 group, IQGAP2/IQGAP3/IQGAP1, DIAPH3 and WASL.
  DIAPH3 activates BAIAP2.
  BAIAP2 activates ENAH.
  WASL activates ARPC5 group.
  KNG1 activates CHRM1 group.
  C5 group (C5, C6, C7, C8A, C8B, C8G, C9) activates AKT3/AKT1/AKT2.
  AKT3/AKT1/AKT2 activates RGCC by phosphorylation.
  RGCC activates RHOA.
  VAV3 group (VAV3, TIAM1, VAV1, VAV2) is linked to PIK3CA group via Phosphatidylinositol-3,4,5-trisphosphate.
  VAV3 group activates RAC1/RAC2/RAC3.
  APC2/APC activates SPATA13/ARHGEF4.
  SPATA13/ARHGEF4 activates RAC1/RAC2/RAC3.
  ACTB/ACTG1 binds ARPC5 group.
  CYRIB/CYRIA inhibits RAC1/RAC2/RAC3.
  ACTB/ACTG1 binds CFL1/CFL2, PFN3 group and TMSB4X/TMSB4Y.
  SSH1/SSH3/SSH2 dephosphorylates CFL1/CFL2.
  MYH9 group (MYH9, MYH10, MYH11, MYH14) binds ACTB/ACTG1 and MYL12B group.
  VCL is linked to PIKFYVE group via 1-Phosphatidyl-D-myo-inositol 4,5-bisphosphate/1-Phosphatidyl-1D-myo-inositol 3,4-bisphosphate.
  PIKFYVE group inhibits GSN/SCIN.

## Genes
  AKT3 (10000): AKT serine/threonine kinase 3 [K04456; EC 2.7.11.1]
  ARPC5 (10092): actin related protein 2/3 complex subunit 5 [K05754]
  ARPC4 (10093): actin related protein 2/3 complex subunit 4 [K05755]
  ARPC3 (10094): actin related protein 2/3 complex subunit 3 [K05756]
  ARPC1B (10095): actin related protein 2/3 complex subunit 1B [K05757]
  ACTR3 (10096): actin related protein 3 [K18584]
  ACTR2 (10097): actin related protein 2 [K17260]
  ARPC2 (10109): actin related protein 2/3 complex subunit 2 [K05758]
  ABI2 (10152): abl interactor 2 [K05751]
  WASF2 (10163): WASP family member 2 [K05748]
  APC2 (10297): APC regulator of Wnt signaling pathway 2 [K02085]
  PAK4 (10298): p21 (RAC1) activated kinase 4 [K05734; EC 2.7.11.1]
  MYL12B (103910): myosin light chain 12B [K12757]
  MYL9 (10398): myosin light chain 9 [K12755]
  VAV3 (10451): vav guanine nucleotide exchange factor 3 [K05730]
  BAIAP2 (10458): BAR/IMD domain containing adaptor protein 2 [K05627]
  ARPC1A (10552): actin related protein 2/3 complex subunit 1A [K05757]
  MYL12A (10627): myosin light chain 12A [K12757]
  GNA13 (10672): G protein subunit alpha 13 [K04639]
  BUB1B-PAK6 (106821730): BUB1B-PAK6 readthrough [K05735; EC 2.7.11.1]
  CFL1 (1072): cofilin 1 [K05765]
  CFL2 (1073): cofilin 2 [K05765]
  NCKAP1 (10787): NCK associated protein 1 [K05750]
  IQGAP2 (10788): IQ motif containing GTPase activating protein 2 [K05767]
  P3R3URF-PIK3R3 (110117499): P3R3URF-PIK3R3 readthrough [K02649]
  CHRM1 (1128): cholinergic receptor muscarinic 1 [K04129]
  CHRM2 (1129): cholinergic receptor muscarinic 2 [K04130]
  CHRM3 (1131): cholinergic receptor muscarinic 3 [K04131]
  CHRM4 (1132): cholinergic receptor muscarinic 4 [K04132]
  CHRM5 (1133): cholinergic receptor muscarinic 5 [K04133]
  IQGAP3 (128239): IQ motif containing GTPase activating protein 3 [K05767]
  CRK (1398): CRK proto-oncogene, adaptor protein [K04438]
  CRKL (1399): CRK like proto-oncogene, adaptor protein [K04438]
  DIAPH1 (1729): diaphanous related formin 1 [K05740]
  DIAPH2 (1730): diaphanous related formin 2 [K05741]
  DOCK1 (1793): dedicator of cytokinesis 1 [K13708]
  LPAR1 (1902): lysophosphatidic acid receptor 1 [K04289]
  EGF (1950): epidermal growth factor [K04357]
  EGFR (1956): epidermal growth factor receptor [K04361; EC 2.7.10.1]
  PIKFYVE (200576): phosphoinositide kinase, FYVE-type zinc finger containing [K00921; EC 2.7.1.150]
  AKT1 (207): AKT serine/threonine kinase 1 [K04456; EC 2.7.11.1]
  AKT2 (208): AKT serine/threonine kinase 2 [K04456; EC 2.7.11.1]
  F2 (2147): coagulation factor II, thrombin [K01313; EC 3.4.21.5]
  F2R (2149): coagulation factor II thrombin receptor [K03914]
  SPATA13 (221178): spermatogenesis associated 13 [K05769]
  FGD1 (2245): FYVE, RhoGEF and PH domain containing 1 [K05720]
  FGF1 (2246): fibroblast growth factor 1 [K04358, K18496]
  FGF2 (2247): fibroblast growth factor 2 [K04358, K18497]
  FGF3 (2248): fibroblast growth factor 3 [K04358]
  FGF4 (2249): fibroblast growth factor 4 [K04358]
  FGF5 (2250): fibroblast growth factor 5 [K04358]
  FGF6 (2251): fibroblast growth factor 6 [K04358]
  FGF7 (2252): fibroblast growth factor 7 [K04358]
  FGF8 (2253): fibroblast growth factor 8 [K04358]
  FGF9 (2254): fibroblast growth factor 9 [K04358]
  FGF10 (2255): fibroblast growth factor 10 [K04358]
  FGFR1 (2260): fibroblast growth factor receptor 1 [K04362; EC 2.7.10.1]
  FGFR3 (2261): fibroblast growth factor receptor 3 [K05094; EC 2.7.10.1]
  FGFR2 (2263): fibroblast growth factor receptor 2 [K05093; EC 2.7.10.1]
  FGFR4 (2264): fibroblast growth factor receptor 4 [K05095; EC 2.7.10.1]
  RRAS2 (22800): RAS related 2 [K07830]
  ITGA11 (22801): integrin subunit alpha 11 [K06587]
  MRAS (22808): muscle RAS oncogene homolog [K07831]
  CYFIP1 (23191): cytoplasmic FMR1 interacting protein 1 [K05749]
  FN1 (2335): fibronectin 1 [K05717]
  ARHGEF12 (23365): Rho guanine nucleotide exchange factor 12 [K07532]
  PIP5K1C (23396): phosphatidylinositol-4-phosphate 5-kinase type 1 gamma [K00889; EC 2.7.1.68]
  FGF20 (26281): fibroblast growth factor 20 [K04358]
  FGF21 (26291): fibroblast growth factor 21 [K04358, K22429]
  CYFIP2 (26999): cytoplasmic FMR1 interacting protein 2 [K05749]
  FGF22 (27006): fibroblast growth factor 22 [K04358]
  GNA12 (2768): G protein subunit alpha 12 [K04346]
  LPAR4 (2846): lysophosphatidic acid receptor 4 [K04275]
  GIT1 (28964): GIT ArfGAP 1 [K05737]
  RGCC (28984): regulator of cell cycle [K26108]
  ARHGAP35 (2909): Rho GTPase activating protein 35 [K05732]
  GSN (2934): gelsolin [K05768]
  MYL11 (29895): myosin light chain 11 [K12758]
  NCKAP1L (3071): NCK associated protein 1 like [K05750]
  APC (324): APC regulator of Wnt signaling pathway [K02085]
  HRAS (3265): HRas proto-oncogene, GTPase [K02833]
  MYLK4 (340156): myosin light chain kinase family member 4 [K00907; EC 2.7.11.18]
  PFN3 (345456): profilin 3 [K05759]
  INS (3630): insulin [K04526]
  INSRR (3645): insulin receptor related receptor [K05086; EC 2.7.10.1]
  ITGA6 (3655): integrin subunit alpha 6 [K06485]
  ITGA1 (3672): integrin subunit alpha 1 [K06480]
  ITGA2 (3673): integrin subunit alpha 2 [K06481]
  ITGA2B (3674): integrin subunit alpha 2b [K06476]
  ITGA3 (3675): integrin subunit alpha 3 [K06482]
  ITGA4 (3676): integrin subunit alpha 4 [K06483]
  ITGA5 (3678): integrin subunit alpha 5 [K06484]
  ITGA7 (3679): integrin subunit alpha 7 [K06583]
  ITGA9 (3680): integrin subunit alpha 9 [K06585]
  ITGAD (3681): integrin subunit alpha D [K06594]
  ITGAE (3682): integrin subunit alpha E [K06524]
  ITGAL (3683): integrin subunit alpha L [K05718]
  ITGAM (3684): integrin subunit alpha M [K06461]
  ITGAV (3685): integrin subunit alpha V [K06487]
  ITGAX (3687): integrin subunit alpha X [K06462]
  ITGB1 (3688): integrin subunit beta 1 [K05719]
  ITGB2 (3689): integrin subunit beta 2 [K06464]
  ARAF (369): A-Raf proto-oncogene, serine/threonine kinase [K08845; EC 2.7.11.1]
  ITGB3 (3690): integrin subunit beta 3 [K06493]
  ITGB4 (3691): integrin subunit beta 4 [K06525]
  ITGB5 (3693): integrin subunit beta 5 [K06588]
  ITGB6 (3694): integrin subunit beta 6 [K06589]
  ITGB7 (3695): integrin subunit beta 7 [K06590]
  ITGB8 (3696): integrin subunit beta 8 [K06591]
  PFN4 (375189): profilin family member 4 [K05759]
  KNG1 (3827): kininogen 1 [K03898]
  KRAS (3845): KRAS proto-oncogene, GTPase [K07827]
  RHOA (387): ras homolog family member A [K04513]
  LIMK1 (3984): LIM domain kinase 1 [K05743; EC 2.7.11.1]
  LIMK2 (3985): LIM domain kinase 2 [K05744; EC 2.7.11.1]
  MOS (4342): MOS proto-oncogene, serine/threonine kinase [K04367; EC 2.7.11.1]
  MSN (4478): moesin [K05763]
  MYH9 (4627): myosin heavy chain 9 [K10352]
  MYH10 (4628): myosin heavy chain 10 [K10352]
  MYH11 (4629): myosin heavy chain 11 [K10352]
  MYL2 (4633): myosin light chain 2 [K10351]
  MYL5 (4636): myosin light chain 5 [K12753]
  MYLK (4638): myosin light chain kinase [K00907; EC 2.7.11.18]
  PPP1R12A (4659): protein phosphatase 1 regulatory subunit 12A [K06270]
  PPP1R12B (4660): protein phosphatase 1 regulatory subunit 12B [K12329]
  NRAS (4893): NRAS proto-oncogene, GTPase [K07828]
  PAK1 (5058): p21 (RAC1) activated kinase 1 [K04409; EC 2.7.11.1]
  PAK2 (5062): p21 (RAC1) activated kinase 2 [K04410; EC 2.7.11.1]
  PAK3 (5063): p21 (RAC1) activated kinase 3 [K05733; EC 2.7.11.1]
  ARHGEF4 (50649): Rho guanine nucleotide exchange factor 4 [K05769]
  PDGFA (5154): platelet derived growth factor subunit A [K04359]
  PDGFB (5155): platelet derived growth factor subunit B [K04359, K17386]
  PDGFRA (5156): platelet derived growth factor receptor alpha [K04363; EC 2.7.10.1]
  CYRIB (51571): CYFIP related Rac1 interactor B [K27976]
  PDGFRB (5159): platelet derived growth factor receptor beta [K05089; EC 2.7.10.1]
  PFN1 (5216): profilin 1 [K05759]
  PFN2 (5217): profilin 2 [K05759]
  PIK3CA (5290): phosphatidylinositol-4,5-bisphosphate 3-kinase catalytic subunit alpha [K00922; EC 2.7.1.153]
  PIK3CB (5291): phosphatidylinositol-4,5-bisphosphate 3-kinase catalytic subunit beta [K00922; EC 2.7.1.153]
  PIK3CD (5293): phosphatidylinositol-4,5-bisphosphate 3-kinase catalytic subunit delta [K00922; EC 2.7.1.153]
  PIK3R1 (5295): phosphoinositide-3-kinase regulatory subunit 1 [K02649]
  PIK3R2 (5296): phosphoinositide-3-kinase regulatory subunit 2 [K02649]
  PIP4K2A (5305): phosphatidylinositol-5-phosphate 4-kinase type 2 alpha [K00920; EC 2.7.1.149]
  SSH1 (54434): slingshot protein phosphatase 1 [K05766; EC 3.1.3.16, 3.1.3.48]
  PPP1R12C (54776): protein phosphatase 1 regulatory subunit 12C [K17457]
  SSH3 (54961): slingshot protein phosphatase 3 [K05766; EC 3.1.3.16, 3.1.3.48]
  PPP1CA (5499): protein phosphatase 1 catalytic subunit alpha [K06269; EC 3.1.3.16]
  PPP1CB (5500): protein phosphatase 1 catalytic subunit beta [K06269; EC 3.1.3.16]
  PPP1CC (5501): protein phosphatase 1 catalytic subunit gamma [K06269; EC 3.1.3.16]
  ENAH (55740): ENAH actin regulator [K05746]
  BRK1 (55845): BRICK1 subunit of SCAR/WAVE actin nucleating complex [K05752]
  MAPK1 (5594): mitogen-activated protein kinase 1 [K04371; EC 2.7.11.24]
  MAPK3 (5595): mitogen-activated protein kinase 3 [K04371; EC 2.7.11.24]
  GNG12 (55970): G protein subunit gamma 12 [K04347]
  PDGFC (56034): platelet derived growth factor C [K05450]
  MAP2K1 (5604): mitogen-activated protein kinase kinase 1 [K04368; EC 2.7.12.2]
  MAP2K2 (5605): mitogen-activated protein kinase kinase 2 [K04369; EC 2.7.12.2]
  PAK6 (56924): p21 (RAC1) activated kinase 6 [K05735; EC 2.7.11.1]
  LPAR5 (57121): lysophosphatidic acid receptor 5 [K08390]
  PAK5 (57144): p21 (RAC1) activated kinase 5 [K05736; EC 2.7.11.1]
  ACTR3B (57180): actin related protein 3B [K18584]
  PTK2 (5747): protein tyrosine kinase 2 [K05725; EC 2.7.10.2]
  PXN (5829): paxillin [K05760]
  MYL7 (58498): myosin light chain 7 [K12754]
  RAC1 (5879): Rac family small GTPase 1 [K04392]
  RAC2 (5880): Rac family small GTPase 2 [K07860]
  RAC3 (5881): Rac family small GTPase 3 [K07861]
  RAF1 (5894): Raf-1 proto-oncogene, serine/threonine kinase [K04366; EC 2.7.11.1]
  RDX (5962): radixin [K05762]
  ACTB (60): actin beta [K05692]
  ROCK1 (6093): Rho associated coiled-coil containing protein kinase 1 [K04514; EC 2.7.11.39]
  BDKRB1 (623): bradykinin receptor B1 [K03915]
  RRAS (6237): RAS related [K07829]
  BDKRB2 (624): bradykinin receptor B2 [K03916]
  CXCL12 (6387): C-X-C motif chemokine ligand 12 [K10031]
  ACTR3C (653857): actin related protein 3C [K18584]
  SLC9A1 (6548): solute carrier family 9 member A1 [K05742]
  SOS1 (6654): SOS Ras/Rac guanine nucleotide exchange factor 1 [K03099]
  SOS2 (6655): SOS Ras/Rho guanine nucleotide exchange factor 2 [K03099]
  SRC (6714): SRC proto-oncogene, non-receptor tyrosine kinase [K05704; EC 2.7.10.2]
  BRAF (673): B-Raf proto-oncogene, serine/threonine kinase [K04365; EC 2.7.11.1]
  TIAM1 (7074): TIAM Rac1 associated GEF 1 [K05731]
  ACTG1 (71): actin gamma 1 [K05692]
  TMSB4X (7114): thymosin beta 4 X-linked [K05764]
  C5 (727): complement C5 [K03994]
  C6 (729): complement C6 [K03995]
  C7 (730): complement C7 [K03996]
  C8A (731): complement C8 alpha chain [K03997]
  C8B (732): complement C8 beta chain [K03998]
  C8G (733): complement C8 gamma chain [K03999]
  C9 (735): complement C9 [K04000]
  VAV1 (7409): vav guanine nucleotide exchange factor 1 [K05730]
  VAV2 (7410): vav guanine nucleotide exchange factor 2 [K05730]
  VCL (7414): vinculin [K05700]
  EZR (7430): ezrin [K08007]
  CXCR4 (7852): C-X-C motif chemokine receptor 4 [K04189]
  MYH14 (79784): myosin heavy chain 14 [K10352]
  PIP4K2C (79837): phosphatidylinositol-5-phosphate 4-kinase type 2 gamma [K00920; EC 2.7.1.149]
  PDGFD (80310): platelet derived growth factor D [K05450]
  FGF23 (8074): fibroblast growth factor 23 [K04358, K22428]
  ACTN4 (81): actinin alpha 4 [K05699]
  CYRIA (81553): CYFIP related Rac1 interactor A [K27976]
  DIAPH3 (81624): diaphanous related formin 3 [K05745]
  ARPC5L (81873): actin related protein 2/3 complex subunit 5 like [K05754]
  PIP5K1A (8394): phosphatidylinositol-4-phosphate 5-kinase type 1 alpha [K00889; EC 2.7.1.68]
  PIP5K1B (8395): phosphatidylinositol-4-phosphate 5-kinase type 1 beta [K00889; EC 2.7.1.68]
  PIP4K2B (8396): phosphatidylinositol-5-phosphate 4-kinase type 2 beta [K00920; EC 2.7.1.149]
  PIK3R3 (8503): phosphoinositide-3-kinase regulatory subunit 3 [K02649]
  ITGA10 (8515): integrin subunit alpha 10 [K06586]
  ITGA8 (8516): integrin subunit alpha 8 [K06584]
  MYLK2 (85366): myosin light chain kinase 2 [K00907; EC 2.7.11.18]
  SSH2 (85464): slingshot protein phosphatase 2 [K05766; EC 3.1.3.16, 3.1.3.48]
  SCIN (85477): scinderin [K05768]
  ACTN1 (87): actinin alpha 1 [K05699]
  FGF18 (8817): fibroblast growth factor 18 [K04358]
  FGF17 (8822): fibroblast growth factor 17 [K04358]
  FGF16 (8823): fibroblast growth factor 16 [K04358]
  IQGAP1 (8826): IQ motif containing GTPase activating protein 1 [K16848]
  ARHGEF7 (8874): Rho guanine nucleotide exchange factor 7 [K13710]
  WASF1 (8936): WASP family member 1 [K05753]
  WASL (8976): WASP like actin nucleation promoting factor [K23612]
  FGD3 (89846): FYVE, RhoGEF and PH domain containing 3 [K05722]
  TMSB4Y (9087): thymosin beta 4 Y-linked [K05764]
  ARHGEF1 (9138): Rho guanine nucleotide exchange factor 1 [K12330]
  LPAR2 (9170): lysophosphatidic acid receptor 2 [K04291]
  MYLK3 (91807): myosin light chain kinase 3 [K00907; EC 2.7.11.18]
  MYL10 (93408): myosin light chain 10 [K12756]
  ARHGEF6 (9459): Rac/Cdc42 guanine nucleotide exchange factor 6 [K05729]
  ROCK2 (9475): Rho associated coiled-coil containing protein kinase 2 [K04514, K17388; EC 2.7.11.39, 2.7.11.39]
  BCAR1 (9564): BCAR1 scaffold protein, Cas family member [K05726]
  FGF19 (9965): fibroblast growth factor 19 [K04358, K22603]
  CDC42 (998): cell division cycle 42 [K04393]

## Compounds on the reference map, across all species
1-Acyl-sn-glycerol 3-phosphate; Acetylcholine; 1-Phosphatidyl-D-myo-inositol 4,5-bisphosphate; Phosphatidylinositol-3,4,5-trisphosphate; 1-Phosphatidyl-1D-myo-inositol 3,4-bisphosphate

## Network elements
  CXCR4-GNA12/13-Rho signaling pathway (N00405): CXCL12 -> CXCR4 -> GNA12/13 -> (ARHGEF12,ARHGEF1) -> RHOA -> ROCK1/2
  ITGA/B-FAK-RAC signaling pathway (N01068): FN1 -> (ITGA+ITGB) -> (SRC,PTK2) -> (PXN,CRK+BCAR1) -> (DOCK1+ELMO1) -> RAC
  LPA-GNA12/13-RhoA signaling pathway (N01097): LPA -> LPAR -> GNA12/13 -> (ARHGEF12,ARHGEF1,ARHGEF11) -> RHOA -> ROCK1/2
  Actin polymerization (N01161): Actin(monomeric) == PFN1 -> Actin(filamentous)

## Drugs
  Carpronium chloride (JAN/INN); Fasudil hydrochloride (JAN); Becaplermin (USAN/INN); Fasudil hydrochloride hydrate (JAN); Cilengitide (USAN/INN); Icatibant acetate (JAN/USAN); Palifermin (USAN/INN); Repifermin (USAN/INN); Volociximab (USAN); Fasudil (INN); Etaracizumab (USAN/INN); Carpronium chloride hydrate (JAN); Valategrast hydrochloride (USAN); Lifitegrast (USAN/INN); Lifitegrast sodium (USAN); Ripasudil hydrochloride hydrate (JAN/USAN); Bexotegrast (USAN/INN); Sigvotatug (USAN/INN); Ripasudil (USAN/INN)

## Related pathways
  MAPK signaling pathway; Focal adhesion; Adherens junction

## References
  Burridge K and Wennerberg K. Rho and Rac take center stage. Cell 116:167-79 (2004) doi:10.1016/S0092-8674(04)00003-0
  Schmitz AA et al. Rho GTPases: signaling, migration, and invasion. Exp Cell Res 261:1-12 (2000) doi:10.1006/excr.2000.5049
  Takai Y et al. Small GTP-binding proteins. Physiol Rev 81:153-208 (2001) doi:10.1152/physrev.2001.81.1.153
  Pollard TD. The cytoskeleton, cellular motility and the reductionist agenda. Nature 422:741-5 (2003) doi:10.1038/nature01598
  Ridley AJ et al. Cell migration: integrating signals from front to back. Science 302:1704-9 (2003) doi:10.1126/science.1092053
  Sastry SK and Burridge K. Focal adhesions: a nexus for intracellular signaling and cytoskeletal dynamics. Exp Cell Res 261:25-36 (2000) doi:10.1006/excr.2000.5043
  Fukata M et al. Cell adhesion and Rho small GTPases. J Cell Sci 112 ( Pt 24):4491-500 (1999)
